PqqA-Proteins-with-linked-Glu-Tyr (cpd27909) in ModelSEED biochemistry

formula C20H20N5O8R5, charge 0; SMILES *[NH2+][C@H]1CC(C(=O)[O-])c2cc(ccc2O)C[C@@H](C(*)=O)NC(=O)[C@H](*)NC(=O)[C@H](*)NC(=O)[C@H](*)NC1=O

Synonyms: E-Y cross-linked EXXXY peptide; a PqqA peptide with linked Glu-Tyr residues

MetaCyc PqqA-Proteins-with-linked-Glu-Tyr; ChEBI 141027

Formed in:
- PqqA-Proteins <=> 2 H+ + PqqA-Proteins-with-linked-Glu-Tyr (rxn21461)
- S-Adenosyl-L-methionine + PqqA-Proteins <=> L-Methionine + H+ + 5'-Deoxyadenosine + PqqA-Proteins-with-linked-Glu-Tyr (rxn46443, EC 1.21.98.4)
Consumed in:
- 4 H2O + PqqA-Proteins-with-linked-Glu-Tyr <=> 2-amino-4-[5-(2-amino-2-carboxylatoethyl)-2-hydroxyphenyl]pentanedioate + PqqA-Cleaved-C-terminus + PqqA-Cleaved-N-terminus + TRIPEPTIDES (rxn21462)